RACGAP1: pathway-derived functional interactions
Reactome functional interaction network. Organism: Homo sapiens.

RACGAP1 acts on [activation, same reaction] RAC1.
RACGAP1 acts on [activation] CDC42, RHOA, STAT3, STAT5A.
RACGAP1 acts on [catalysis] RAC3, RHOC.
RACGAP1 is acted on by [activation] AURKB, BIRC5, CDCA8, INCENP.
RACGAP1 is acted on by [expression control] YY1.
RACGAP1 is functionally linked, without direction, to [same complex, shared input] ACTR10, ACTR1A, ARCN1, CAPZA1, CAPZA2, CAPZA3, CAPZB, COPA, COPB1, COPB2, COPE, COPG1, COPG2, COPZ1, COPZ2, DCTN1, DCTN2, DCTN3, DCTN4, DCTN5, DCTN6, KDELR1, KDELR2, KDELR3, KIF23, RAB1B, SEC22B, SURF4, TMED10, TMED2, TMED3, TMED7, TMED9.
RACGAP1 is functionally linked, without direction, to [shared input] ACTR1B, BNIP1, DYNC1H1, DYNC1I1, DYNC1I2, DYNC1LI1, DYNC1LI2, DYNLL1, DYNLL2, HLA-DPA1, HLA-DPB1, HLA-DQA1, HLA-DQA2, HLA-DQB1, HLA-DQB2, HLA-DRA, HLA-DRB1, HLA-DRB3, HLA-DRB4, HLA-DRB5, NBAS, OSBPL1A, RAB7A, RILP, RINT1, SPTBN2, STX18, USE1, ZW10.